A drug group

Class
Blood modifier agent
DG01950  Antithrombotic agent
DG01712  Antiplatelet agent
DG01809  P2Y12 receptor antagonist

This drug group is Thienopyridine.
KEGG drug group DG01808

Members
Clopidogrel
D07729  Clopidogrel (USP/INN)
D00769  Clopidogrel bisulfate (USP); Clopidogrel sulfate (JP18); Clopidogrel sulfate tablets (JP18)  <JP/US>
D10823  Clopidogrel hydrochloride
D10824  Clopidogrel besilate
Ticlopidine
D08594  Ticlopidine (INN)
D01028  Ticlopidine hydrochloride (JP18/USP)  <JP>
D05597  Prasugrel hydrochloride (JAN/USAN)  <JP/US>
